Regulon: T-box(Ser) regulon
Species: Staphylococcus saprophyticus subsp. saprophyticus ATCC 15305
Database: RegPrecise 3
Biological process: Amino acid metabolism
Effector: Ser-tRNA
Regulator family: RF00230
Regulog: T-box(Ser) - Staphylococcaceae
Regulator type: RNA regulatory element
Size: 1 genes in 1 operons
Method: comparative genomics reconstruction; positions are relative to the first gene's start codon

Regulated operons:
- serS. Element: TTGTTCGTAGGATAA... at -251 (score 99). Genes: serS (SSP0009): Seryl-tRNA synthetase (EC 6.1.1.11).
